Reaction: a (3R)-3-hydroxyacyl-CoA = a very-long-chain (2E)-enoyl-CoA + H2O
Not balanced or not checked.
Compounds:
- a (3R)-3-hydroxyacyl-CoA (MNXM731619; chebi:57319), C24H35N7O18P3S*, charge -4, SMILES [*][C@@H](O)CC(=O)SCCNC(=O)CCNC(=O)[C@H](O)C(C)(C)COP(=O)([O-])OP(=O)([O-])OC[C@H]1O[C@@H](N2C=NC3=C2N=CN=C3N)[C@H](O)[C@@H]1OP(=O)([O-])[O-]
- a very-long-chain (2E)-enoyl-CoA (MNXM97288; chebi:83728), C24H33N7O17P3S*, charge -4, SMILES [*]/C=C/C(=O)SCCNC(=O)CCNC(=O)[C@H](O)C(C)(C)COP(=O)([O-])OP(=O)([O-])OC[C@H]1O[C@@H](N2C=NC3=C2N=CN=C3N)[C@H](O)[C@@H]1OP(=O)([O-])[O-]
- H2O (WATER; mnx:WATER), H2O, charge 0, SMILES [H]O[H]

The same reaction in each source database:
- Rhea: a very-long-chain (3R)-3-hydroxyacyl-CoA = a very-long-chain (2E)-enoyl-CoA + H2O

Names: very-long-chain (3R)-3-hydroxyacyl-CoA dehydratase
EC numbers: 4.2.1.134 (very-long-chain (3R)-3-hydroxyacyl-CoA dehydratase)
Source identifiers: Rhea 45812
MetaNetX MNXR168743
